Fabp2 (MGI:MGI:95478)
GO-CAM causal activity model. Organism: Mus musculus.

Other statements:
- Fabp2 (located in intracellular anatomical structure (part of enterocyte)) [direct assay: PMID 1739433]